# growth factor binder
Organism: Homo sapiens
Source: Matrisome, functional category of intercellular communication
Parent category: ligand regulator

Members (16):
- , BMPER, IGFALS, IGFBP1, IGFBP2, IGFBP3, IGFBP4, IGFBP5, IGFBP6, IGFBP7, IGFBPL1, KCP, LTBP1, LTBP2, LTBP3, LTBP4